Organism: Chlorobaculum parvum (strain DSM 263 / NCIMB 8327) (Chlorobium vibrioforme subsp. thiosulfatophilum)

Sub-pathway: XMP from IMP
Step 1 of 1: Inosine-5'-monophosphate dehydrogenase, gene guaB (Cpar_0730), UniProt O50316, EC 1.1.1.205
  IMP + NAD(+) + H2O = XMP + NADH + H(+) [RHEA:11708]
  Cofactors: K(+)
  Regulation: Mycophenolic acid (MPA) is a non-competitive inhibitor that prevents formation of the closed enzyme conformation by binding to the same site as the amobile flap. In contrast, mizoribine monophosphate (MZP) is a competitive inhibitor that induces the closed conformation. MPA is a potent inhibitor of mammalian IMPDHs but a poor inhibitor of the bacterial enzymes. MZP is a more potent inhibitor of bacterial IMPDH.
  Function: Catalyzes the conversion of inosine 5'-phosphate (IMP) to xanthosine 5'-phosphate (XMP), the first committed and rate-limiting step in the de novo synthesis of guanine nucleotides, and therefore plays an important role in the regulation of cell growth.
  Evidence for the pathway: by sequence model

Pathway: XMP biosynthesis via de novo pathway (purine metabolism) in Chlorobaculum parvum (strain DSM 263 / NCIMB 8327) (Chlorobium vibrioforme subsp. thiosulfatophilum).
